A KEGG ortholog group

Name of this ortholog: oocyte-expressed protein
KEGG ortholog K25077
Symbol: OOEP

Genes in model organisms:
  Homo sapiens (human): OOEP
  Rattus norvegicus (rat): Ooep
